GDF6
Organism: Homo sapiens
Identifier: Q6KF10
Protein name: Growth/differentiation factor 6

Regulation collected from pathway and interaction resources:
1. BMPR1A (Bone morphogenetic protein receptor type-1A) acts on GDF6 [CellCall, HPRD, PhosphoPoint; PMID 9525338]
2. BMPR1B (Bone morphogenetic protein receptor type-1B) acts on GDF6 [CellCall, HPRD, PhosphoPoint; PMID 9525338]
3. BMPR2 (Bone morphogenetic protein receptor type-2) acts on GDF6 [CellCall, HPRD, PhosphoPoint; PMID 9525338]
4. Signalling regulators without a cited paper, each inhibits GDF6: BMP3, LEFTY1, LEFTY2 [CellChatDB-cofactors]; CHRD, NOG [CellChatDB-cofactors, KEGG-MEDICUS, Wang]; GREM1, GREM2, NBL1 [CellChatDB-cofactors, KEGG-MEDICUS]
5. hsa-miR-98-3p targets the mRNA of GDF6 [miRTarBase; PMID 32045359]

Intercellular roles and location: ecm, extracellular, intracellular, ligand, secreted
SignaLink pathways: TGF